ALKBH8: pathway-derived functional interactions
Reactome functional interaction network. Organism: Homo sapiens.

ALKBH8 is acted on by [expression control] YY1.